Measured equilibrium constants and enthalpies of enzyme-catalysed reactions
10-Formyltetrahydrofolate + 1-(5'-Phosphoribosyl)-5-amino-4-imidazolecarboxamide = Tetrahydrofolate + 1-(5'-Phosphoribosyl)-5-formamido-4-imidazolecarboxamide
  +00WAL
  - K' 0.024, T 298.15 K, pH 7.5, rating E

Thermodynamics of the reactions of phosphoribosylaminoimidazolecarboxamide formyltransferase (EC 2.1.2.3), NIST TECRDB.